Anacrotine
KEGG compound C10277

Properties:
  Formula: C18H25NO6
  Exact mass: 351.1682
  Mol weight: 351.39

Classification:
  Phytochemical compounds > Alkaloids > Alkaloids derived from ornithine > Pyrrolizidine alkaloids

Cross-references:
  CAS: 5096-49-1
  PubChem: 12463
  KNApSAcK: C00002078
  NIKKAJI: J15.723F
